Tenecteplase (PW125955)

Organism: Homo sapiens
Category: Drug Action

Description
Tenecteplase is fibrinolytic drug that functions as a recombinant tissue plasminogen activator. It is administered intravenously and used to treat conditions caused by arterial blood clots such as acute ischemic stroke, acute myocardial infarction, acute massive pulmonary embolism and blocked central venous access devices. It targets plasminogen in blood vessels where these clots occur. The clotting process consists of two pathways, intrinsic and extrinsic, which converge to create stable fibrin which traps platelets and forms a hemostatic plug. The intrinsic pathway is activated by trauma inside the vasculature system, when there is exposed endothelial collagen. Endothelial collagen only becomes exposed when there is damage. The pathway starts with plasma kallikrein activating factor XII. The activated factor XIIa activates factor XI. Factor IX is then activated by factor XIa. Thrombin activates factor VIII and a Calicum-phospholipid-XIIa-VIIIa complex forms. This complex then activates factor X, the merging point of the two pathways. The extrinsic pathway is activated when external trauma causes blood to escape the vasculature system. Activation occurs through tissue factor released by endothelial cells after external damage. The tissue factor is a cellular receptor for factor VII. In the presence of calcium, the active site transitions and a TF-VIIa complex is formed. This complex aids in activation of factors IX and X. Factor V is activated by thrombin in the presence of calcium, then the activated factor Xa, in the presence of phospholipid, calcium and factor Va can convert prothrombin to thrombin. The extrinsic pathway occurs first, producing a small amount of thrombin, which then acts as a positive feedback on several components to increase the thrombin production. Thrombin converts fibrinogen to a loose, unstable fibrin and also activates factor XIII. Factors XIIIa strengthens the fibrin-fibrin and forms a stable, mesh fibrin which is essential for clot formation. The blood clot can be broken down by the enzyme plasmin. Plasmin is formed from plasminogen by tissue plasminogen activator. Tenecteplase acts as a tissue plasminogen activator. It binds to clots with fibrin where it causes hydrolysis of the arginine-valine bond in plasminogen, aiding its conversion to plasmin. The plasmin degrades the stable fibrin and causes lysis of the clot.

Proteins
Plasma kallikrein (KLKB1, P03952); Coagulation factor XII (F12, P00748); Collagen alpha-1(I) chain (COL1A1, P02452); Coagulation factor VII (F7, P08709); Tissue factor (F3, P13726); Coagulation factor XIII A chain (F13A1, P00488); Coagulation factor XIII B chain (F13B, P05160); Coagulation factor XI (F11, P03951); Coagulation factor IX (F9, P00740); Prothrombin (F2, P00734); Coagulation factor VIII (F8, P00451); Coagulation factor V (F5, P12259); Coagulation factor X (F10, P00742); Fibrinogen alpha chain (FGA, P02671); Fibrinogen beta chain (FGB, P02675); Fibrinogen gamma chain (FGG, P02679); Tissue-type plasminogen activator (PLAT, P00750); Plasminogen (PLG, P00747)

Compounds and other labels in the diagram
Calcium; Cortexolone

References
PMID 14728052, PMID 11519775, PMID 33045929